Inhibition VEGF/VEGFR pathway
Key event 2174, AOP-Wiki

Level of organisation: Cellular
Upstream events: Increase, Oxidative Stress
Downstream events: increased，Vascular endothelial dysfunction

Part of:
- The AOP framework on ROS-mediated oxidative stress induced vascular disrupting effects (AOP 511, as key event)